Subunit: SELENOK
Organism: Homo sapiens

Complexes listed under this subunit:
KLHDC2 x2, SELENOK x2 [PDB; PDB:6do3]
DHHC6-SELK complex: ZDHHC6, SELENOK [CORUM; PMID 25368151]